Ortholog: ovo
KEGG ortholog K09216
Symbol: OVOL

## Diseases
  Posterior polymorphous corneal dystrophy (H00961)

## Functional classification
  KEGG Orthology (KO) > Brite Hierarchies > Protein families: genetic information processing > Transcription factors
  Transcription factors > Eukaryotic type > Zinc finger > Cys2His2 others

## Genes in model organisms
  Homo sapiens (human): OVOL1, OVOL2, OVOL3
  Mus musculus (house mouse): Ovol2, Ovol1, Ovol3
  Drosophila melanogaster (fruit fly): ovo
  Caenorhabditis elegans (nematode): lin-48
  Rattus norvegicus (rat): Ovol2, Ovol1, Ovol3
  Danio rerio (zebrafish): zgc:171929, ovol1b, ovol1a

## References
  Knight RD and Shimeld SM. Identification of conserved C2H2 zinc-finger gene families in the Bilateria. Genome Biol 2:RESEARCH0016 (2001) doi:10.1186/gb-2001-2-5-research0016
  Mackay DR et al. The mouse Ovol2 gene is required for cranial neural tube development. Dev Biol 291:38-52 (2006) doi:10.1016/j.ydbio.2005.12.003
  Kumar A et al. Molecular phylogeny of OVOL genes illustrates a conserved C2H2 zinc finger domain coupled by hypervariable unstructured regions. PLoS One 7:e39399 (2012) doi:10.1371/journal.pone.0039399
  Johnson AD et al. EGL-38 Pax regulates the ovo-related gene lin-48 during Caenorhabditis elegans organ development. Development 128:2857-65 (2001) doi:10.1242/dev.128.15.2857
